Pathway: thiamine diphosphate biosynthesis
Organism: Anaeromyxobacter sp. (strain K)

Class: Cofactor biosynthesis

Member: Phosphomethylpyrimidine synthase, gene thiC (AnaeK_2216), UniProt B4UDM7, EC 4.1.99.17
  5-amino-1-(5-phospho-beta-D-ribosyl)imidazole + S-adenosyl-L-methionine = 4-amino-2-methyl-5-(phosphooxymethyl)pyrimidine + CO + 5'-deoxyadenosine + formate + L-methionine + 3 H(+) [RHEA:24840]
  Cofactors: [4Fe-4S] cluster
  Function: Catalyzes the synthesis of the hydroxymethylpyrimidine phosphate (HMP-P) moiety of thiamine from aminoimidazole ribotide (AIR) in a radical S-adenosyl-L-methionine (SAM)-dependent reaction.
  Evidence for the pathway: by sequence model
Member: Thiazole synthase, gene thiG (AnaeK_1335), UniProt B4UIG2, EC 2.8.1.10
  [ThiS sulfur-carrier protein]-C-terminal-Gly-aminoethanethioate + 2-iminoacetate + 1-deoxy-D-xylulose 5-phosphate = [ThiS sulfur-carrier protein]-C-terminal Gly-Gly + 2-[(2R,5Z)-2-carboxy-4-methylthiazol-5(2H)-ylidene]ethyl phosphate + 2 H2O + H(+) [RHEA:26297]
  Location: Cytoplasm
  Function: Catalyzes the rearrangement of 1-deoxy-D-xylulose 5-phosphate (DXP) to produce the thiazole phosphate moiety of thiamine. Sulfur is provided by the thiocarboxylate moiety of the carrier protein ThiS. In vitro, sulfur can be provided by H(2)S.
  Evidence for the pathway: by sequence model
